Possible Homo sapiens genes, matched automatically to the figure's text: TLR3, CGAS, BID, IRF3, MAVS, BAX

Caption: Apoptosis signaling in response to infection. Extracellular and intracellular Viral RNA (vRNA) fragments (left) activate TLR3 and RIG-I, respectively, resulting in IRF-3 activation. Cytoplasmic viral, bacterial or mitochondrial DNA (mtDNA) is detected by cGAS, which in turn activates the STING pathway, leading to apoptotic signaling via a putative IRF-3 driven mechanism. Apoptosis can be triggered by effector cells of the immune system. Ligation of the FASR (right) leads to the assembly of the adaptor FADD and caspase-8 containing DISC, resulting in the activation of caspase-8. Activation of caspase-8 either results in the direct cleavage of caspase-3/7 or leads to the BID cleavage (tBID) driven amplification loop of the intrinsic pathway. The secretion of the pro-apoptotic perforin and granzyme-B (middle) triggers the activation of the intrinsic apoptotic pathway.
Paper: The involvement of regulated cell death forms in modulating the bacterial and viral pathogenesis. Gergely Imre. Int Rev Cell Mol Biol. 2020;353:211-253. PMC7102569, Fig. 1
Pathway figure: Apoptosis signaling in response to infection
